tRNA(Met)
Type: small molecule
Organism: Homo sapiens
Identifier: CHEBI:29173

Targets:
1. tRNA(Met) (small molecule) up-regulates the quantity of Met-tRNA(Met) (chemical) as its precursor. PMID 28271488